Dcaf17 mouse PMID:36509865
Organism: Mus musculus
Type: Gene Ontology causal activity model
Gene products: Dcaf17

Steps, upstream to downstream:
1. activity of Dcaf17 [mutant phenotype: PMID 36509865]
   is causally upstream of or within step 2 (gene expression) [mutant phenotype: PMID 36509865]

2. gene expression
   occurs in: spermatocyte [PMID 36509865]